Adenophora root (Non-JPS)
KEGG drug D09144
Also called: Adenophrae radix

## Properties
Source: Adenophora tetraphylla, Adenophora stricta, Adenophora hunanensis, Adenophora triphylla
Component: Essential oil, Borneol, Bornyl acetate, Linalool, D-Camphor, Nerolidol

## Efficacy
Analeptic, Antitussive, Expectorant

## Classification
Therapeutic category of drugs in Japan > 5  Crude drugs and Chinese medicine formulations > 51  Crude drugs > 510  Crude drugs > 5100  Crude drugs
Risk category of Japanese OTC drugs > Third-class OTC drugs > Crude drugs > Adenophora root
Crude drugs > Dicot plants: asterids > Campanulaceae (bellflower family)
Drugs listed in the Japanese Pharmacopoeia > Crude drugs (non-JPS)

## Comment
Campanulaceae (bellflower family) Adenophora tetraphylla, Adenophora stricta, Adenophora hunanensis, Adenophora triphylla root; Standards for non-pharmacopoeial crude drugs
Therapeutic category: 5100
Product: D09144<JP>

## Cross-references
PubChem: 96025824
